L2HGDH (Homo sapiens): relations recorded in Comparative Toxicogenomics Database
This database curates links between chemicals and genes. Its gene-to-gene pairs are inferred by rule, often only because both genes are linked to the same chemical, so the cited papers may not show a direct effect.

L2HGDH controls production of 2-hydroxyglutaric acid [PMID 25800467].
L2HGDH has its expression controlled by NOG [PMID 27188386].
L2HGDH has its state changed by AQP7 [PMID 11972053, 32406909]; AQP9 [PMID 11972053, 19341753, 32406909]; AS3MT [PMID 28537708, 32406909]; CTSL [PMID 23968587, 32406909]; GSTO1 [PMID 16930657, 32406909]; PNP [PMID 12928150, 19248796, 32406909]; SLCO1B1 [PMID 16479312, 32406909].
L2HGDH is affected by 17beta-estradiol [PMID 19167446]; 2-methylcholine [PMID 21179406]; 4,4'-sulfonyldiphenol [PMID 31945527, 34186270]; 5-methyl-4-oxido-2-pyrazin-4-iumcarboxylic acid [PMID 25352640]; Enterolactone [PMID 19167446]; Resveratrol [PMID 19167446]; Zinc deficiency [PMID 18356318]; arsenite(3-) [PMID 32406909]; atrazine [PMID 22378314, 25929836, 32737625]; benzo[a]pyrene diol epoxide I [PMID 20018196]; benzo[e]pyrene [PMID 30157460]; bisphenol A [PMID 31601247]; copper(II) sulfate [PMID 19549813]; coumestrol [PMID 19167446]; cyclosporin A [PMID 20106945]; dorsomorphin [PMID 27188386]; doxorubicin [PMID 29803840]; ivermectin [PMID 32959892]; mercury dichloride [PMID 27188386]; methapyrilene [PMID 30157460]; paracetamol [PMID 25704631, 33387578]; permethrin [PMID 37047231]; sodium arsenite [PMID 29319823]; valproic acid [PMID 15901671, 25979313, 29154799].
L2HGDH is in a complex with G3BP1.